Kinetic measurements of one enzymatic reaction
Bos taurus: prostaglandin-F synthase (EC 1.1.1.188), AKR1C3 (P52897). Source: Enzymatic formation of prostaglandin F2 alpha from prostaglandin H2 and D2. Purification and properties of prostaglandin F synthetase from bovine lung (PMID 3858278).
  forward direction; tissue lung; pH 6.5, 37 °C; concentration(NADP+) 8e-05 M, concentration(delta-12-13,14-Dihydro-prostaglandin J2) 0 to 0.001 M, Km(delta-12-13,14-Dihydro-prostaglandin J2) 0.00067 M

Reaction: H+ + NADPH + delta-12-13,14-Dihydro-prostaglandin J2 <-> Unknown + NADP+ (SABIO-RK)